(5S)-5-hydroxy-6,6-dimethyl-3-oxoheptanoyl-[AprC acyl-carrier protein] (cpd48524) in ModelSEED biochemistry

formula C23H40N3O11PR2S, charge 0; SMILES *[NH2+][C@@H](COP(=O)([O-])OCC(C)(C)[C@@H](O)C(=O)NCCC(=O)NCCSC(=O)CC(=O)C[C@H](O)C(C)(C)C)C(*)=O

MetaCyc 5-Hydroxy-6-6-DiMethyl-3-Oxo-Heptanoyl-AprC

Formed in:
- (5S)-5-hydroxy-6,6-dimethyl-3-oxoheptanoyl-[ACPII domain within AprB PKS] + a holo [AprC acyl-carrier protein] <=> (5S)-5-hydroxy-6,6-dimethyl-3-oxoheptanoyl-[AprC acyl-carrier protein] + a holo ACPII domain within [AprB PKS] (rxn57411)
Consumed in:
- H2O + Acetyl-CoA + (5S)-5-hydroxy-6,6-dimethyl-3-oxoheptanoyl-[AprC acyl-carrier protein] <=> CoA + H+ + (5S)-3-acetyl-3,5-dihydroxy-6,6-dimethyl-3-acetyl-heptanoyl[AprC acyl-carrier protein] (rxn57694)